Organism: Homo sapiens
Source: CollecTRI2 (part 1 of 2)
Regulator class: candidate transcription cofactor
Content: signed links from curated resources and from text mining of abstracts (ExTRI2); counts in brackets are statements of an increase or a decrease

Activated targets (254):
- AATF: ExTRI2 (2 up, 0 down); PMID 21317046, 26822515
- ACAT1: ExTRI2; PMID 18245064
- ACE: ExTRI2; PMID 28384634
- ACLY: ExTRI2; PMID 28689661
- ACTA1: ExTRI2 (2 up, 0 down); PMID 23260200
- ACTA2: ExTRI2 (2 up, 0 down); PMID 23260200, 21613422
- AFG3L2: ExTRI2 (2 up, 0 down); PMID 20236222, 27567859
- AGER: ExTRI2; PMID 25446913
- AGT: ExTRI2 (4 up, 0 down); PMID 25148826
- AIFM1: ExTRI2 (5 up, 0 down); PMID 37351512, 21849329, 16267234, 26683770, 14678748, 18202825, 20451505
- ALOX5: ExTRI2; PMID 38172525
- ANGPTL4: ExTRI2; PMID 23455322
- APOD: ExTRI2 (2 up, 0 down); PMID 20493910
- APP: ExTRI2 (2 up, 0 down); PMID 29654761, 12675907, 28698968, 22430645
- AQP2: ExTRI2 (2 up, 0 down); PMID 37855039
- AR: ExTRI2, NTNU Curated (6 up, 2 down); PMID 18945670, 27994514, 25173886, 36515844, 22993403
- ARC: ExTRI2; PMID 26921778
- AREG: ExTRI2; PMID 28733611
- ATM: ExTRI2 (2 up, 2 down); PMID 16556909, 24841718, 17459151, 33376937, 37674529
- BAK1: ExTRI2; PMID 29164984
- BAP1: ExTRI2; PMID 35637285
- BBC3: ExTRI2 (3 up, 0 down); PMID 25813624, 27551445, 31518420, 14559816
- BCL2L1: ExTRI2 (2 up, 1 down); PMID 11461765, 24333653, 24461294, 21417302, 21036719, 19531648
- BNIP3: ExTRI2 (2 up, 0 down); PMID 25429139
- BRCA1: ExTRI2 (7 up, 2 down); PMID 20133863, 34589994, 21670155, 34430738, 27426307, 25485588, 33070053, 24337974 and 2 more
- BRD4: ExTRI2; PMID 28473439
- BUB1B: ExTRI2; PMID 25576921
- CASP1: ExTRI2; PMID 35098371
- CASP2: ExTRI2; PMID 18206726
- CASP3: ExTRI2 (6 up, 4 down); PMID 31773708, 27077006, 29434894, 23403179, 20924112, 10652256, 29393407, 37351512 and 2 more
- CASP8: ExTRI2 (2 up, 2 down); PMID 16441442, 27077006, 23833311
- CASP9: ExTRI2; PMID 27077006
- CCL11 (C-C motif chemokine ligand 11): ExTRI2; PMID 27604227
- CCL2: ExTRI2 (9 up, 0 down); PMID 32455851, 17438151, 16356201, 38201664, 25388944, 31217354
- CCL3: ExTRI2 (3 up, 0 down); PMID 12359959, 19741160
- CCN2: ExTRI2 (3 up, 0 down); PMID 18287562
- CCNA2: ExTRI2; PMID 14627987
- CCNB1 (cyclin B1): ExTRI2; PMID 14726664
- CCND1: ExTRI2 (4 up, 1 down); PMID 23851505, 31303961, 21518760, 34158578, 15802527, 16809031, 28666887
- CCR6: ExTRI2; PMID 27626929
- CD83: ExTRI2; PMID 17579050
- CDKN2A: ExTRI2; PMID 33771647, 37713069
- CEBPB (CCAAT enhancer binding protein beta): ExTRI2 (2 up, 0 down); PMID 9624874, 10554706, 35002525, 28107648
- CELF2: ExTRI2; PMID 11478917
- CHD1L: ExTRI2 (3 up, 0 down); PMID 31322269, 23132853
- CHEK1: ExTRI2; PMID 27383768
- CHFR: ExTRI2; PMID 26356822
- CSF2: ExTRI2; PMID 17056581
- CTCF: ExTRI2 (3 up, 0 down); PMID 29398485, 37172590, 20038529
- CTNNB1: ExTRI2 (2 up, 1 down); PMID 33098603, 33417952, 30271949, 15940627, 17283121
- CXCL1: ExTRI2, TRRUST, GOA, CytReg (5 up, 0 down); PMID 11112786, 16799643
- CXCL10: ExTRI2, NTNU Curated (3 up, 0 down); PMID 20171739, 31876388
- CXCL3: ExTRI2 (5 up, 1 down); PMID 12359959, 24632845, 29179487, 19741160, 29355504
- CXCL8: ExTRI2 (4 up, 1 down); PMID 24829399, 11442752, 29592880, 33570794
- CXCR2: ExTRI2; PMID 19741160
- CYBB: ExTRI2 (2 up, 0 down); PMID 37277492, 21884784
- CYP19A1: ExTRI2 (2 up, 0 down); PMID 32059481
- DDIT3: ExTRI2 (2 up, 1 down); PMID 25531448, 27620489, 19771520
- DDX21: ExTRI2; PMID 31351877
- DNAH8: ExTRI2; PMID 19666485
- DNASE1L3: ExTRI2; PMID 23229555, 10807908, 11694507
- DPPA3: ExTRI2; PMID 25034692
- E2F1: ExTRI2, TRRUST, NTNU Curated (16 up, 1 down); PMID 14627987, 10490838, 37422706, 31659203, 9649317, 31592410
- EDN1: ExTRI2 (4 up, 0 down); PMID 18516100, 12824290, 18351623
- EDNRB: ExTRI2; PMID 19854869
- EGFR: ExTRI2 (5 up, 0 down); PMID 36222041, 33570794, 29393407, 21719137
- ELK1: ExTRI2; PMID 17244536
- EP300 (EP300 lysine acetyltransferase): ExTRI2; PMID 31614656
- EPO: ExTRI2; PMID 23455322
- ERBB2: ExTRI2 (5 up, 0 down); PMID 15743888, 15642702
- EREG: ExTRI2 (2 up, 0 down); PMID 10023680, 28733611
- ESR1: ExTRI2; PMID 36299259, 22976807, 23493398
- F2: ExTRI2 (3 up, 0 down); PMID 28384634
- FABP7: ExTRI2; PMID 25482287
- FAS (Fas cell surface death receptor): ExTRI2 (3 up, 2 down); PMID 12397013, 24895135, 9435427, 12704141
- FBXO32: ExTRI2; PMID 9706615
- FEN1: ExTRI2 (2 up, 0 down); PMID 12509228, 23357680
- FGF4: ExTRI2 (3 up, 1 down); PMID 19531481, 23939864
- FLT1: ExTRI2; PMID 24889936
- FN1: ExTRI2, TRRUST (7 up, 1 down); PMID 22223884, 21613793, 17065349, 19945439, 20621183, 19854869, 18351623, 25133494
- FOS: ExTRI2 (8 up, 0 down); PMID 21635224, 17244536, 18663363, 25047032, 24145797, 17950909, 26090615, 26471780 and 1 more
- GATA3: ExTRI2; PMID 26169874, 36348405
- GOLGA5: ExTRI2; PMID 3143113
- GPT: ExTRI2; PMID 19428377, 12181167, 15608683
- GSTM1: ExTRI2; PMID 20034026
- HIF1A: ExTRI2 (6 up, 0 down); PMID 23582235, 18459142, 30395643, 19656264, 32660602, 35713568, 19622798
- HMGB1: ExTRI2 (6 up, 0 down); PMID 32236896, 25517228, 37108260, 26447520, 25392528
- HP: ExTRI2; PMID 19521970
- HPF1: ExTRI2; PMID 38192816, 34210965
- HRAS: ExTRI2; PMID 26047893
- HRH1: ExTRI2 (5 up, 0 down); PMID 21730054, 23333628
- HRK: ExTRI2; PMID 24420784
- HSPA1A: ExTRI2 (3 up, 0 down); PMID 17158748, 23871147, 19779455
- HSPA5 (heat shock protein family A (Hsp70) member 5): ExTRI2 (3 up, 1 down); PMID 7850801, 37582914
- ICAM1: ExTRI2 (20 up, 1 down); PMID 23027378, 11442752, 23085506, 9683009, 9670921, 11511974, 26891050, 17184942 and 17 more
- ID1: ExTRI2 (2 up, 0 down); PMID 19212692
- IFNA1: ExTRI2; PMID 31095648
- IFNG: ExTRI2, TRRUST, CytReg (6 up, 1 down); PMID 17177976, 18027204, 12829633, 29709770, 26169874
- IGF1R: ExTRI2; PMID 26183824
- IL10: ExTRI2, TRRUST (5 up, 3 down); PMID 20181890, 17703177, 30991045, 26080611, 17689746, 17579050, 35190759, 11954828 and 1 more
- IL12B: ExTRI2, CytReg (6 up, 0 down); PMID 28219892, 17579050
- IL18: ExTRI2 (2 up, 0 down); PMID 30674576, 22391342
- IL1B: ExTRI2 (10 up, 2 down); PMID 26883084, 25161822, 20145242, 12675907, 15494543, 16356201, 37915468, 22391342 and 3 more
- IL1R1: ExTRI2; PMID 25926140
- IL23A: ExTRI2; PMID 28219892
- IL33: ExTRI2; PMID 25747661
- IL4: ExTRI2 (3 up, 1 down); PMID 26169874, 18299389, 17056581, 29709770
- IL5: ExTRI2 (2 up, 0 down); PMID 21276008
- IL6: ExTRI2 (14 up, 6 down); PMID 26149390, 18996291, 34742705, 35190759, 15304054, 31755591, 20204057, 30674576 and 8 more
- ITGAL: ExTRI2; PMID 11781564, 14529360, 12853316, 14657223
- JTB: ExTRI2 (2 up, 1 down); PMID 28827033, 26383632, 34009012
- JUN: ExTRI2, TRRUST (2 up, 0 down); PMID 16026317, 34663976, 23353747
- KDM1A: ExTRI2; PMID 24675890
- KIFC1: ExTRI2; PMID 26177331
- KIT: ExTRI2 (3 up, 0 down); PMID 30825668, 33313902
- KLF2: ExTRI2; PMID 29467285
- KRAS: ExTRI2 (5 up, 0 down); PMID 32872305, 20457603, 3143113, 18776302
- LINC01132: ExTRI2; PMID 37264554
- MADCAM1: ExTRI2; PMID 11546645
- MAEA: ExTRI2; PMID 27772757
- MAP1LC3A: ExTRI2; PMID 25872765, 31823663
- MAP2K6: ExTRI2 (2 up, 0 down); PMID 29313809, 29886395
- MAPK14: ExTRI2 (2 up, 0 down); PMID 33570794, 15041747
- MAPK3: ExTRI2; PMID 29313809
- MAPK8: ExTRI2 (6 up, 1 down); PMID 20879002, 20176078, 27077006, 17167533, 16446354
- MAPT: ExTRI2; PMID 22193445
- MBD2: ExTRI2 (2 up, 0 down); PMID 30448557
- MBP: ExTRI2; PMID 22431411, 28698869
- MDM2: ExTRI2 (3 up, 1 down); PMID 7578430, 9312059, 24889936, 10331651, 27259273
- METTL3: ExTRI2 (2 up, 0 down); PMID 37482682
- MIR126: ExTRI2; PMID 32006662
- MITF: ExTRI2; PMID 28759004
- MMP1: ExTRI2; PMID 33570794
- MMP2: ExTRI2 (3 up, 0 down); PMID 31949706, 30993494, 27659937
- MMP28: ExTRI2; PMID 24889936
- MMP9: ExTRI2, NTNU Curated (14 up, 5 down); PMID 21915713, 28478229, 18468597, 38172525, 30993494, 20434371, 30354818, 18021007 and 7 more
- MPO: ExTRI2; PMID 33045713
- MVP: ExTRI2; PMID 10477748
- MYBL2: ExTRI2; PMID 10744766
- MYC (MYC proto-oncogene, bHLH transcription factor): ExTRI2 (11 up, 1 down); PMID 25047032, 18663363, 31303961, 22880082, 3117047, 26090615, 2529540, 11526435 and 5 more
- MYH7: ExTRI2; PMID 20596014
- MZF1: ExTRI2; PMID 31592410
- NAMPT: ExTRI2 (2 up, 0 down); PMID 26827941, 24130902
- NANOG: ExTRI2 (3 up, 0 down); PMID 23939864, 26201266, 25034692, 22902501, 28842672
- NBN: ExTRI2; PMID 18025084
- NELFCD: ExTRI2; PMID 30674576
- NFE2L2: ExTRI2 (4 up, 1 down); PMID 36949771, 24140708, 36424367
- NGFR: ExTRI2; PMID 25712525
- NLRP3 (NLR family pyrin domain containing 3): ExTRI2; PMID 36764072
- NMNAT1: ExTRI2; PMID 35962139
- NONO: ExTRI2; PMID 22941645
- NOS2: ExTRI2, NTNU Curated (25 up, 4 down); PMID 16464859, 18093987, 23357477, 23085506, 23027378, 15302869, 18829681, 11432840 and 17 more
- NOTCH3: ExTRI2 (3 up, 0 down); PMID 35714766
- NOX1: ExTRI2; PMID 36424367
- NR1H2: ExTRI2; PMID 26814197, 27026705
- NR1H3: ExTRI2 (2 up, 1 down); PMID 33061802, 26814197
- NRAS: ExTRI2; PMID 3143113
- NTRK2: ExTRI2; PMID 29238067
- NUP62 (nucleoporin 62): ExTRI2 (3 up, 0 down); PMID 35545049
- ODC1: ExTRI2; PMID 2139420
- OGG1 (8-oxoguanine DNA glycosylase): ExTRI2 (2 up, 1 down); PMID 22057269, 37834296, 18246124
- OLIG2: ExTRI2; PMID 28698869
- PARP2: ExTRI2; PMID 38029688, 20092359
- PARP3: ExTRI2; PMID 37005765
- PCNA: ExTRI2; PMID 9649317
- PDGFRA: ExTRI2 (3 up, 0 down); PMID 32295715
- PDZK1: ExTRI2; PMID 26183824
- PECAM1: ExTRI2 (2 up, 0 down); PMID 17184942, 18440222
- PHLDA1: ExTRI2; PMID 12384558
- PHOX2B: ExTRI2; PMID 29238067
- PKM: ExTRI2; PMID 35540097
- PLAUR: ExTRI2; PMID 19833176
- PLK3: ExTRI2; PMID 32551582
- PMAIP1: ExTRI2 (2 up, 0 down); PMID 25813624, 27551445, 31518420, 31823663
- POLA1: ExTRI2 (6 up, 0 down); PMID 8416979, 10490838, 7898473, 9649317
- POU5F1: ExTRI2 (3 up, 0 down); PMID 26201266, 25034692, 29452418, 28842672
- PRDM1: ExTRI2 (2 up, 0 down); PMID 27010854, 33017467
- PRKAA1: ExTRI2 (3 up, 0 down); PMID 33146386, 23201261, 27689873
- PRKAA2: ExTRI2; PMID 25872765
- PRKCD: ExTRI2; PMID 29968072
- PRKDC: ExTRI2 (5 up, 0 down); PMID 9603959, 21037379, 35097256, 28827033
- PRRT2: ExTRI2 (2 up, 0 down); PMID 15962096, 16356120
- PTGS2: ExTRI2, NTNU Curated (5 up, 5 down); PMID 20868648, 24333653, 33570794, 31308445, 24676941, 28123844, 11410869, 33042619 and 1 more
- RAC1: ExTRI2; PMID 16113262, 11829467
- RARB: ExTRI2; PMID 15808511
- RB1: ExTRI2; PMID 10557296
- RECQL4: ExTRI2; PMID 16949575
- REG1A: ExTRI2 (4 up, 0 down); PMID 15206738, 11134536, 19087393
- RELA (RELA proto-oncogene, NF-kB subunit): ExTRI2, TRRUST (2 up, 0 down); PMID 16026317, 33417952, 32082073, 28598106
- RHOB: ExTRI2 (3 up, 0 down); PMID 24636898
- RIPK3: ExTRI2; PMID 32816354
- RND1: ExTRI2 (2 up, 0 down); PMID 30209297
- RPA1: ExTRI2; PMID 9649317
- RRM2B: ExTRI2; PMID 36283454
- RUNX1: ExTRI2; PMID 33911178
- RUNX2: ExTRI2 (6 up, 1 down); PMID 30867423, 34742705, 31924749
- S100A9: ExTRI2; PMID 17187679
- SDC4: ExTRI2; PMID 19212692
- SELE: ExTRI2 (4 up, 0 down); PMID 15045138, 11403206, 16865091, 15304054
- SELP: ExTRI2 (6 up, 0 down); PMID 9670921, 11590148, 17184942, 17562258, 11841805, 29968072
- SERPINB5: ExTRI2; PMID 33195208
- SERPINE1: ExTRI2, TRRUST (4 up, 0 down); PMID 22159350, 21613793
- SFTPB: ExTRI2; PMID 16461352
- SH3BP2: ExTRI2, TRRUST (2 up, 0 down); PMID 22820184, 22153076
- SLC17A5: ExTRI2; PMID 12181167
- SLC1A5: ExTRI2; PMID 14563674
- SLC2A1: ExTRI2; PMID 18314489
- SLC38A2 (solute carrier family 38 member 2): ExTRI2; PMID 25056967
- SLC7A5: ExTRI2; PMID 27566573
- SMAD3: ExTRI2 (4 up, 0 down); PMID 22073128
- SMAD4: ExTRI2; PMID 33098603, 33417952
- SNAI1: ExTRI2, TRRUST (4 up, 3 down); PMID 21577210, 25938539, 33098603, 18773488, 34009012, 24675890
- SOX2 (SRY-box transcription factor 2): ExTRI2 (4 up, 1 down); PMID 22431411, 29452418, 25034692, 28842672, 22362888, 19531481, 35738180, 23939864
- SPP1: ExTRI2; PMID 20034026
- SRC: ExTRI2; PMID 30614530, 22893791
- SREBF1: ExTRI2; PMID 27026705, 30165350
- STAT5A: ExTRI2; PMID 34808460
- STAT6: ExTRI2 (2 up, 1 down); PMID 21276008, 27604227, 31178661, 36348405
- TAX1BP1: ExTRI2; PMID 37186123
- TDP1: ExTRI2 (2 up, 0 down); PMID 26181362, 37000651
- TERT: ExTRI2 (2 up, 0 down); PMID 28985359
- TET1: ExTRI2 (6 up, 0 down); PMID 32981917, 24939750, 34742705, 25034692, 32409690, 35382873
- TFAP2A: ExTRI2 (4 up, 0 down); PMID 15170387, 9889285
- TGFB1: ExTRI2 (4 up, 2 down); PMID 27704718, 19945439, 22846599, 25388944, 36841340, 29709770, 22051244, 25148826
- TIMM23: ExTRI2; PMID 31326434
- TIMP1: ExTRI2 (2 up, 1 down); PMID 22073128, 19027749, 25926140
- TIPARP: ExTRI2; PMID 23275542
- TJP2: ExTRI2; PMID 28983606
- TLR4: ExTRI2 (2 up, 0 down); PMID 25793984, 21613422
- TMEM230: ExTRI2; PMID 32848711
- TNF: ExTRI2 (23 up, 5 down); PMID 15302869, 25161822, 32283287, 19454727, 18996291, 20145242, 33671709, 15494543 and 21 more
- TNFRSF18: ExTRI2; PMID 18440222
- TNNT2: ExTRI2; PMID 14705948
- TNR (tenascin R): ExTRI2; PMID 27318194
- TP53: ExTRI2 (41 up, 10 down); PMID 12898523, 28095779, 11966438, 9892179, 33771647, 12358742, 10049720, 11544635 and 44 more
- TRIB3: ExTRI2; PMID 19771520
- TRIM63 (tripartite motif containing 63): ExTRI2; PMID 9706615
- TRPM2 (transient receptor potential cation channel subfamily M member 2): ExTRI2 (27 up, 0 down); PMID 23801245, 15302683, 32036619, 24802330, 31735084, 20878536, 23443543, 17217061 and 14 more
- TSC22D3: ExTRI2; PMID 9706615
- UCP2: ExTRI2; PMID 37679327
- ULK1: ExTRI2; PMID 29278652
- VCAM1: ExTRI2 (12 up, 0 down); PMID 24829399, 18093987, 31178661, 25926428, 30354818, 15304054, 21884784, 11403206
- VEGFA: ExTRI2 (5 up, 5 down); PMID 16412381, 36842770, 15202016, 28101214, 34009012, 20034026, 32472322, 22051244
- VEGFC: ExTRI2; PMID 22631685
- VIM: ExTRI2, TRRUST (6 up, 1 down); PMID 17720873, 33098603, 29393407, 33417952, 23785295
- WNT2: ExTRI2; PMID 9030616
- XRCC1: ExTRI2 (3 up, 1 down); PMID 37834296, 10360379, 37000656, 32667640, 31296950, 32062411
- XRCC5 (X-ray repair cross complementing 5): ExTRI2; PMID 24244594
- XRCC6: ExTRI2; PMID 17318223
- YAP1: ExTRI2; PMID 30819402
- YBX1: ExTRI2 (3 up, 0 down); PMID 24241211, 38037159, 28964869, 26453809
- ZEB1: ExTRI2 (2 up, 1 down); PMID 33417952, 25173886, 18773488
- ZFP42: ExTRI2; PMID 25034692
- ZSCAN4: ExTRI2; PMID 27722032

Repressed targets (193):
- SNCA: ExTRI2, NTNU Curated (1 up, 4 down); PMID 15672325, 21767974, 32475059
- PAPOLA: ExTRI2 (0 up, 2 down); PMID 23219533
- POLB: ExTRI2 (0 up, 2 down); PMID 33649352, 37000656, 34998856, 23357680
- SOD2: ExTRI2 (1 up, 1 down); PMID 30529301, 27722009
- MTOR: ExTRI2 (1 up, 4 down); PMID 29278652, 19001878, 27055253, 22525338
- DUSP1: ExTRI2 (2 up, 2 down); PMID 28457938, 20920579, 9706615, 34581992
- RAF1: ExTRI2 (1 up, 1 down); PMID 3143113, 22893791, 21837531
- RNF20: ExTRI2; PMID 28462496
- HLA-DRB6: ExTRI2; PMID 8323563
- PSEN1: ExTRI2; PMID 28698968
- BCL2 (BCL2 apoptosis regulator): ExTRI2, TRRUST, NTNU Curated (3 up, 11 down); PMID 20564216, 26417363, 15554929, 16617673, 27366143, 29434894, 21416227, 24086258 and 6 more
- MFN1: ExTRI2; PMID 29128369
- PARG: ExTRI2 (0 up, 2 down); PMID 25133494, 31326434
- NPPA (natriuretic peptide A): ExTRI2; PMID 25625556
- ZC3HAV1 (zinc finger CCCH-type containing, antiviral 1): ExTRI2; PMID 33475084, 7187542, 22319148
- XIAP: ExTRI2 (1 up, 2 down); PMID 19270532, 20633731, 23476680, 19531648
- TOP2B (DNA topoisomerase II beta): ExTRI2 (0 up, 2 down); PMID 21228215
- MYH6: ExTRI2 (1 up, 1 down); PMID 20596014
- CXCL12: ExTRI2, NTNU Curated (0 up, 5 down); PMID 23555743, 30697918, 28055968
- CDKN1C: ExTRI2; PMID 32934320
- OPRM1: ExTRI2, NTNU Curated (1 up, 2 down); PMID 19447888, 18266974
- ERCC1: ExTRI2; PMID 23275151
- STAT3 (signal transducer and activator of transcription 3): ExTRI2; PMID 30401677
- CDH2: ExTRI2 (0 up, 2 down); PMID 25173886, 34009012
- IL1A: ExTRI2; PMID 17290104, 1317213
- ECT2: ExTRI2; PMID 34936928
- ALDH2: ExTRI2; PMID 23159776
- KLF4: ExTRI2; PMID 27497606
- HTR1A: ExTRI2, TRRUST (0 up, 3 down); PMID 21990073
- PPARGC1A: ExTRI2 (0 up, 4 down); PMID 31487495, 30359575, 27230643, 26432600
- LEP: ExTRI2; PMID 18815186
- PCK1: ExTRI2 (0 up, 2 down); PMID 9578465
- TXNRD1: ExTRI2 (1 up, 1 down); PMID 29416738
- PSEN2: ExTRI2; PMID 28698968
- KDR: ExTRI2 (0 up, 4 down); PMID 18239155, 27288104

Regulator: PARP1 (poly(ADP-ribose) polymerase 1)
